GlcA-Xyl-Rbo5Px2-GalNAc-GlucNAc-Man6P-R (cpd36416) in ModelSEED biochemistry

formula C46H75N3O44P3R3, charge -4; SMILES *[NH2+][C@H](C(*)=O)[C@H](*)O[C@H]1O[C@H](COP(=O)([O-])[O-])[C@@H](O[C@@H]2O[C@H](CO)[C@@H](O)[C@H](O[C@@H]3O[C@H](CO)[C@H](O)[C@H](OP(=O)([O-])OC[C@@H](O)[C@@H](O)[C@@H](O)COP(=O)([O-])OC[C@@H](O[C@@H]4OC[C@@H](O[C@@H]5O[C@H](C(=O)[O-])[C@@H](O)[C@H](O)[C@H]5O)[C@H](O)[C@H]4O)[C@@H](O)[C@@H](O)CO)[C@H]3NC(C)=O)[C@H]2NC(C)=O)[C@H](O)[C@@H]1O

Synonyms: a 3-O-[beta-GlcA(1->4)-beta-Xyl-(1->4)-(Rbo5P)2-3-betaGalNAc-(1->3)-betaGlucNAc-(1->4)-(P6)-O-alphaMan]-Ser/Thr-[protein]; a 3-O-beta-glucuronosyl-(1->4)-[beta-D-xylosyl-(1->4)-(ribitol-5-phosphate)2-3-N-acetyl-beta-D-galactosaminyl-(1->3)-N-acetyl-beta-D-glucosaminyl-(1->4)-6-phospho-alpha-D-mannosyl)]-Ser/Thr-[protein]

MetaCyc GlcA-Xyl-Rbo5Px2-GalNAc-GlucNAc-Man6P-R

Formed in:
- UDPglucuronate + Xyl-Rbo5P-Rbo5P-GalNAc-GlucNAc-Man6P-R <=> UDP + H+ + GlcA-Xyl-Rbo5Px2-GalNAc-GlucNAc-Man6P-R (rxn44156)
Consumed in:
- UDP-xylose + GlcA-Xyl-Rbo5Px2-GalNAc-GlucNAc-Man6P-R <=> UDP + H+ + XylGlcAXylRbo5Px2GalNAcGlucNAcMan6PR (rxn47651)